Regulon: TOC1 regulon
Species: Arabidopsis thaliana
Database: AGRIS AtRegNet
Regulator gene: AT5G61380, CCT motif -containing response regulator protein

Targets (4):
- PIL1 (AT2G46970), phytochrome interacting factor 3-like 1: direct, PMID 27071129
- HFR1 (AT1G02340), basic helix-loop-helix (bHLH) DNA-binding superfamily protein: direct, PMID 27071129
- AT5G02580, argininosuccinate lyase: direct, PMID 27071129
- PAR1 (AT2G42870), phy rapidly regulated 1: direct, PMID 27071129
